Organism: Homo sapiens
Modification: phosphorylation

Substrates and sites (the sources may list a subunit or partner of the modifying enzyme):
ASF1A: Ser192 [HPRD, PhosphoSite, REACH, SIGNOR, Sparser, dbPTM; PMID 20016786, 24598821]
ASF1B: Ser198 [HPRD, PhosphoSite, SIGNOR; PMID 20016786]

Enzyme: TLK2
Protein name: Serine/threonine-protein kinase tousled-like 2